Nxph1 (MGI:MGI:107492)
GO-CAM causal activity model. Organism: Mus musculus.

Annotated activities:
- Nxph1 has signaling receptor binding [direct assay: PMID 9856994]